Pathway figure: Mechanisms associated with renal aging
Paper: Renal aging and its consequences: navigating the challenges of an aging population. Meiqi Zhang, et al. Front Pharmacol. 2025;16(NA). PMC12328422, F1
Possible Homo sapiens genes, matched automatically to the figure's text: ATM, CDK2, CDK4, CDK6, MTOR

Caption: Mechanisms associated with renal aging. Aging is associated with many mechanisms, such as DDR, cellular senescence, oxidative stress, mitochondrial dysfunction, and signaling pathway activation, which all lead to cell division cycle arrest and promote the formation of senescence. ATM, ataxia telangiectasia mutation; DDR, DNA-damage response; ROS, reactive oxygen species; SASP, senescence-associated secretory phenotype
